Ortholog: CFAP73 family protein
KEGG ortholog K25440
Symbol: CFAP73, CCDC42

Functional classification
* KEGG Orthology (KO) > Brite Hierarchies > Protein families: signaling and cellular processes > Cilium and associated proteins
* Cilium and associated proteins > Motile cilia and associated proteins > Modifier of inner arms (MIA) complex

Genes in model organisms
* Homo sapiens (human): CCDC42, CFAP73
* Mus musculus (house mouse): Ccdc42, Cfap73
* Rattus norvegicus (rat): Ccdc42, Cfap73
* Danio rerio (zebrafish): cfap73

References
* Yamamoto R et al. The MIA complex is a conserved and novel dynein regulator essential for normal ciliary motility. J Cell Biol 201:263-78 (2013) doi:10.1083/jcb.201211048
